Reaction: Acyl-[acyl-carrier protein] + Malonyl-[acyl-carrier protein] <-> CO2 + Holo-[acyl-carrier protein] + 3-Oxoacyl-[acyl-carrier protein] (SABIO-RK)